A compound

Properties:
* Formula: C10H18O12PR

Reactions:
* 1-Phosphatidyl-D-myo-inositol + H2O <=> this compound + Carboxylate (R03360, EC 3.1.1.52)
* Acyl-CoA + this compound <=> CoA + 1-Phosphatidyl-D-myo-inositol (R09034, EC 2.3.1.-)

Pathways:
* Glycerophospholipid metabolism (map00564)

Classification:
* Lipids > GP  Glycerophospholipids > GP06 Glycerophosphoinositols > GP0605 Monoacylglycerophosphoinositols

Name of this compound: 1-Acylglycerophosphoinositol
KEGG compound C03819
Also called: 1-Acyl-sn-glycero-3-phosphoinositol

Comment:
* Generic compound in reaction hierarchy

Cross-references:
* PubChem: 6563
* ChEBI: 28914
